1 2 Propanediol Catabolism in Escherichia coli UMN026
Subsystem of iECUMN_1333, a genome-scale metabolic model of Escherichia coli UMN026. It holds 2 reactions and 2 genes.

1. Methylmalonate-semialdehyde dehydrogenase (propanol), EC 1.2.1.87
   CoA + NAD+ + Propanal <=> H+ + NADH + Propanoyl-CoA  (cytosol)
   Genes: ECUMN_2347

2. Alcohol dehydrogenase Propanal, EC 1.1.1.202, 1.1.1.21, 1.1.1.2, 1.1.1.1, 1.1.1.51
   H+ + NADH + Propanal <=> NAD+ + 1-Propanol  (cytosol)
   Genes: ECUMN_2348